Class: voltage-gated ion channel

Ligands:
- Approved drug: cilnidipine (channel blocker, pore blocker; pIC50 6.7; rat; PMID 9067302)
- Approved drug: ziconotide (channel blocker, antagonist; pIC50 1.0; human; PMID 11756491)
- Approved drug: ziconotide (channel blocker, antagonist; pIC50 7.7-10.3; rat; PMID 10938268, 16844100)
- ω-conotoxin CVIA (channel blocker, antagonist; pIC50 9.3; rat; PMID 10938268)
- ω-conotoxin CVIB (channel blocker, antagonist; pIC50 8.1; rat; PMID 10938268)
- ω-conotoxin CVIC (channel blocker, antagonist; pIC50 8.1; rat; PMID 10938268)
- ω-conotoxin CVID (channel blocker, antagonist; pIC50 10.2; rat; PMID 10938268)
- ω-conotoxin GVIA (channel blocker, antagonist, family selective; pIC50 10.4; rat; PMID 10938268)
- ω-conotoxin MVIIC (channel blocker, antagonist, family selective; pIC50 6.1-8.5; rat; PMID 1352986, 10938268, 8786437)
- DW13.3 (channel blocker, antagonist; pIC50 7.7-8.6; rat; PMID 9687583)
- Pb2+ (channel blocker, antagonist; pIC50 5.9; human; PMID 12435810)
- ω-grammotoxin SIA (gating inhibitor, antagonist; rat; PMID 9415720)
- C2230 (gating inhibitor, selective; pIC50 6.0; human; PMID 39656529)
- NP118809 (gating inhibitor; pIC50 7.0; rat; PMID 19815411)
- TROX-1 (gating inhibitor; pIC50 5.4-6.4; human; PMID 22188924, 20439438)
- kurtoxin (gating inhibitor, antagonist; pEC50 6.3; rat; PMID 11896142)

Target: Cav2.2
Family: Voltage-gated calcium channels  (CaV)
Genes: human CACNA1B; mouse Cacna1b; rat Cacna1b